Organism: Trichophyton mentagrophytes (strain ATCC MYA-4681 / CBS 112371) (Arthroderma benhamiae)

Member: Probable beta-glucosidase ARB_05654, gene ARB_05654, UniProt D4AN50, EC 3.2.1.21
  Hydrolysis of terminal, non-reducing beta-D-glucosyl residues with release of beta-D-glucose.
  Location: Secreted
  Function: Beta-glucosidases are one of a number of cellulolytic enzymes involved in the degradation of cellulosic biomass (By similarity). Catalyzes the last step releasing glucose from the inhibitory cellobiose (By similarity).
  Evidence for the pathway: by similarity

Pathway: cellulose degradation (glycan metabolism) in Trichophyton mentagrophytes (strain ATCC MYA-4681 / CBS 112371) (Arthroderma benhamiae).
